Relations of Homo sapiens MTHFD1L in PhosphoSitePlus, through Pathway Commons

MTHFD1L has its phosphorylation controlled by CDK2 [PMID 18847512, 23186163, 23749302, 24719451, 25159151, 25814448 and 3 more].